A KEGG ortholog group

Pathways
* Cell cycle (map04110)
* p53 signaling pathway (map04115)
* PI3K-Akt signaling pathway (map04151)
* Cellular senescence (map04218)
* Wnt signaling pathway (map04310)
* Hippo signaling pathway (map04390)
* Focal adhesion (map04510)
* Integrin signaling (map04518)
* JAK-STAT signaling pathway (map04630)
* Measles (map05162)
* Influenza A (map05164)
* Human papillomavirus infection (map05165)
* Human T-cell leukemia virus 1 infection (map05166)
* Epstein-Barr virus infection (map05169)
* Pathways in cancer (map05200)
* Viral carcinogenesis (map05203)
* Chemical carcinogenesis - receptor activation (map05207)

Diseases
* Multiple myeloma (H00010)

The ortholog described above: G1/S-specific cyclin-D3
KEGG ortholog K10152
Symbol: CCND3

Genes in model organisms
* Homo sapiens (human): CCND3
* Mus musculus (house mouse): Ccnd3
* Rattus norvegicus (rat): Ccnd3
* Danio rerio (zebrafish): ccnd3

References
* Liu W et al. Cyclin D3 interacts with human activating transcription factor 5 and potentiates its transcription activity. Biochem Biophys Res Commun 321:954-60 (2004) doi:10.1016/j.bbrc.2004.07.053
* Motokura T et al. Cloning and characterization of human cyclin D3, a cDNA closely related in sequence to the PRAD1/cyclin D1 proto-oncogene. J Biol Chem 267:20412-5 (1992) PMID:1383201
